Published model iMP429_fixed: Cholesterol metabolism
Organism: an organism that the file does not name
1 reaction and 1 gene.
The model file names no subsystems; reactions are grouped by the subsystem or pathway that their identifiers have in BiGG, VMH, KEGG or MetaCyc, so a group may be only a fragment of its pathway.

1. Hydroxymethylglutaryl CoA synthase (HMGCOAS), EC 2.3.3.10
   CoA + H+ + Hydroxymethylglutaryl-CoA ⇌ Acetoacetyl-CoA + Acetyl-CoA + H2O  (cytosol)
   Genes: stu0577